Source: MetaCyc pathway diagram

Processes:
1. 2-chloroacrylate + H2O => 2-chloro-2-hydroxypropanoate
   catalysed by: 2-haloacrylate hydratase
2. 2-chloro-2-hydroxypropanoate => H+ + chloride + pyruvate

The pathway described above is: 2-chloroacrylate degradation II

Identifier: PWY-7428
